Text mining of the figure suggests these Homo sapiens genes: SPACA9, SPG21, NGF, EDNRA, NTRK1, S100A10, ENDOU, EXOSC6, SCN9A, TRPV1, ATP8A2, RELA, SYT1, GORASP1, WNK1

Caption: Schematic representation of the roles of the acidic environment and inflammatory response related pathway in the mechanism of cancer-induced bone pain.
Paper: Neurophysiological mechanisms of cancer-induced bone pain. Xuan-Qi Zheng, et al. J Adv Res. 2022 Jan;35:117-127. PMC8721251, F2
Pathway figure: Neurophysiological mechanisms of cancer-induced bone pain
